probable two-component response regulator (PA2657)

Organism: Pseudomonas aeruginosa PAO1
Location: Cytoplasmic
General function: regulation of transcription, DNA-templated, phosphorelay signal transduction system
Specific function: DNA binding

Gene Ontology
Function: DNA binding
Process: regulation of transcription, DNA-templated; phosphorelay signal transduction system